Synechococcus elongatus PCC 7942: enzymatic reactions outside pathways, EC 4.6

Source: SynelCyc

Reactions:
- GTP <=> cyclic-GMP + diphosphate (EC 4.6.1.2; GUANYLCYC-RXN)
   enzyme: putative adenylate/guanylate cyclase, encoded by SYNPCC7942_2195, SYNPCC7942_0663; located in membrane
- ATP <=> cyclic-AMP + diphosphate (EC 4.6.1.1; ADENYLATECYC-RXN)
   enzyme: putative adenylate/guanylate cyclase, encoded by SYNPCC7942_2195, SYNPCC7942_0663; located in membrane
